Effect of elicitor treatment on enzymes
Transcriptome and Metabolome Integration Reveals the Impact of Fungal Elicitors on Triterpene Accumulation in Sanghuangporus sanghuang. Linjiang Zhou, et al. J Fungi (Basel). 2023 Jun;9(6). PMC10299497, F8

Effect of elicitor treatment on enzymes. (A) KEGG annotation; the purple in the diagram is the enzyme that is changed in the pathway. (B) Metabolic pathway, green denotes upregulated enzyme expression; gray denotes transcript number. Transcripts were annotated as those of a similar species, Sanghuangporus baumii. Transcript_16861; Transcript_31688; Transcript_42232; Transcript_44202: Sanghuangporus baumii acetyl-CoA acetyltransferase gene. Transcript_12966; Transcript_36813; Transcript_44446; Transcript_52068: S. baumii hydroxymethylglutaryl-CoA synthase mRNA. Transcript_19857; Transcript_23127; Transcript_2352; Transcript_30795; Transcript_33485; Transcript_40281; Transcript_47903: S. baumii 3-hydroxy-3-methylglutaryl-coenzyme A reductase (HMGR) mRNA. Transcript_14938; Transcript_28512; Transcript_39243; Transcript_48257: S. baumii phosphomevalonate kinase mRNA. Transcript_17130: S. baumii mevalonate pyrophosphate decarboxylase mRNA. Transcript_18955: S. baumii isopentenyl diphosphate isomerase mRNA. Transcript_17815; Transcript_23269; Transcript_23515: S. baumii farnesyl-diphosphate synthase mRNA

Text mining of the figure suggests these Homo sapiens genes: PLXNB1, SELENOP, MMEL1, MSX2, CEP170, DSPP, HM13
